MNXR129916: reaction in the MetaNetX namespace

Reaction: 2-Aminobenzoyl-KLR (MNXM162274) + SIKQ-N-(2,4-dinitrophenyl)ethylenediamine (MNXM169112) = 2-Aminobenzoyl-KLRSIKQ-N-(2,4-dinitrophenyl)ethylenediamine (MNXM165775) + H2O (WATER)
Not balanced or not checked.
Compounds:
- 2-Aminobenzoyl-KLR (MNXM162274; sabiorkM:25697)
- SIKQ-N-(2,4-dinitrophenyl)ethylenediamine (MNXM169112; sabiorkM:25699)
- 2-Aminobenzoyl-KLRSIKQ-N-(2,4-dinitrophenyl)ethylenediamine (MNXM165775; sabiorkM:25584)
- H2O (WATER; mnx:WATER), H2O, charge 0, SMILES [H]O[H]
EC numbers: 3.4.21

The same reaction in each source database:
- SABIO-RK 10651: H2O + 2-Aminobenzoyl-KLRSIKQ-N-(2,4-dinitrophenyl)ethylenediamine = 2-Aminobenzoyl-KLR + SIKQ-N-(2,4-dinitrophenyl)ethylenediamine
